Caption: Attempted Syntheses of Precursors 7, 9, and 11 toward Aryl Chloride Substitution Pathway
Paper: Investigation into
the Synthesis of Several TATB-Inspired
Energetic Materials. Meghan C. Benda, et al. ACS Omega. 2025 Jun 18;10(25). PMC12223880, F2
Pathway figure: Attempted Syntheses of Precursors 7, 9, and 11 toward Aryl Chloride Substitution Pathway
